MNXR163380: reaction in the MetaNetX namespace

Reaction: narcotine hemiacetal = Papaveroxine
Mass and charge balanced.
Compounds:
- narcotine hemiacetal (MNXM114535; chebi:141667), C22H25NO7, charge 0, SMILES COC1=CC=C2C(=C1OC)C(O)O[C@@H]2[C@H]1C2=C(OC)C3=C(C=C2CCN1C)OCO3
- Papaveroxine (MNXM814647; keggC:C20299), C22H25NO7, charge 0, SMILES COC1=CC=C([C@H](O)[C@H]2C3=C(C=C4OCOC4=C3OC)CCN2C)C(C=O)=C1OC

The same reaction in each source database:
- KEGG R10018: Papaveroxine <=> Narcotine hemiacetal
